usnic acid
Cricetulus griseus, Comparative Toxicogenomics Database, MeSH C073339

Effects on cell and tissue processes:
- usnic acid inhibits the reaction [Methyl Methanesulfonate results in increased cellular response to DNA damage stimulus], in Lung, Fibroblasts, Cell Line (PMID 27497765)
- usnic acid results in increased cellular response to DNA damage stimulus, in Lung, Fibroblasts, Cell Line (PMID 27497765)
